Category: NULL
Organism: Homo sapiens
Source: CPAD, effect on pathway

Members (75):
- ANGPT2, APC, AXIN1, BDNF, BMI1, BMP2, BRAF, BSG, CCL21, CCR10, CCR4, CCR7, CD40, CDKN1A, CENPH, CHKA, CKAP2, DKK3, DLC1, DNMT3A, ERBB2, ERG, FGF2, FZD1, GPR68, HAVCR1, HGF, HMGB3, HMGN5, HNF1B, HSPA4, IFNA13, IFNAR1, IFNB1, IGF1, IGFBP2, IGFBP3, IL17A, IL18, IL22, IL6, IL7, KCNH1, KLF6, LEP, MDK, MMD, MYCN, NEBL, NES
- ORAI1, PIK3R1, PIM1, PINX1, POSTN, PPARG, PROM1, RELB, RERG, RETN, SAV1, SEMA3B, SMC4, SOX9, SPP1, SRXN1, TGFB1, TMEM8B, TNC, TNF, TNFSF10, TNFSF13, UBE3C, WIF1, ZNF331